SLC25A17 (solute carrier family 25 (mitochondrial carrier; peroxisomal membrane protein, 34kDa), member 17)
Signalling relations curated in SPIKE. Organism: Homo sapiens.

Interacts with: PEX19 (IP) [PMID 10704444, 16189514]